Automatic matches of the figure's words to Homo sapiens gene names (unchecked): SLIT2, VEGFC, PIEZO2, STAT1, JAK2, CDH1, IL15RA

Caption: Mechanistic roles of PIEZO2 in colon cancer progression and therapy resistance. PIEZO2 promotes colon cancer cell proliferation, migration, and invasion through activation of the SLIT2/ROBO1 signaling axis, while simultaneously suppressing IL-15 production by inhibiting the JAK2/STAT1/IRF-1 pathway, thereby impairing CD8⁺ T-cell activation and persistence and weakening antitumor immunity. SLIT2: Slit guidance ligands 2; ROBO1: Roundabout 1; IL-15: Interleukin-15; GSK-3β: Glycogen synthase kinase-3beta; EMT: Epithelial–mesenchymal transition
Paper: PIEZO2 in tumors: from mechanobiological switches to activity-targeted therapies. Dan-xia Huang, et al. J Exp Clin Cancer Res. 2026;45(NA). PMC12771982, F5
Pathway figure: Mechanistic roles of PIEZO2 in colon cancer progression and therapy resistance
